Hepatic BSEP (ABCB11), decreased
Key event 2426, AOP-Wiki

Level of organisation: Cellular
Upstream events: Intrahepatic bile acid burden, increased
Downstream events: Bile acid composition in bile and intestine, altered

Part of:
- Intestinal FXR inhibition leading to steatohepatitis via gut‑liver axis dysregulation (AOP 642, as key event)